MNXR169563: reaction in the MetaNetX namespace

Reaction: 17-hydroperoxy-(7Z,10Z,13Z,15E,19Z)-docosapentaenoate (MNXM163131) = (7Z,10Z,13Z,16Z,19Z)-docosapentaenoate (MNXM726718) + O2 (MNXM735438)
Mass and charge balanced.
Compounds:
- 17-hydroperoxy-(7Z,10Z,13Z,15E,19Z)-docosapentaenoate (MNXM163131; chebi:133797), C22H33O4, charge -1, SMILES CC/C=C\CC(/C=C/C=C\C/C=C\C/C=C\CCCCCC(=O)[O-])OO
- (7Z,10Z,13Z,16Z,19Z)-docosapentaenoate (MNXM726718; chebi:77224), C22H33O2, charge -1, SMILES CC/C=C\C/C=C\C/C=C\C/C=C\C/C=C\CCCCCC(=O)[O-]
- O2 (MNXM735438; chebi:15379), O2, charge 0, SMILES O=O

The same reaction in each source database:
- Rhea 50832: (7Z,10Z,13Z,16Z,19Z)-docosapentaenoate + O2 = 17-hydroperoxy-(7Z,10Z,13Z,15E,19Z)-docosapentaenoate
